Relations of Homo sapiens BMP15 in Comparative Toxicogenomics Database, through Pathway Commons
This database curates links between chemicals and genes. Its gene-to-gene pairs are inferred by rule, often only because both genes are linked to the same chemical, so the cited papers may not show a direct effect.

BMP15 catalyses a step that precedes the step catalysed by ABCC3 [PMID 22366471, 35066093]; FLG [PMID 22366471, 30245359]; FSHB [PMID 15781295, 18401014, 18635743, 21734263, 22366471, 23254195 and 3 more]; PAEP [PMID 17649829, 22366471].
BMP15 changes the state of ACYP1 [PMID 22366471, 27156127]; ADORA1 [PMID 19698761, 22366471]; AGR2 [PMID 20531310, 22366471]; AGT [PMID 19698761, 22366471]; AHR [PMID 15026081, 16489025, 16675542, 20436506, 20631324, 22071320 and 3 more]; AICDA [PMID 19139166, 22366471]; AKT1 [PMID 19435893, 22366471]; APP [PMID 12182891, 22366471]; AR [PMID 12676605, 14565775, 14751673, 15597887, 15994348, 22366471 and 6 more]; ARF6 [PMID 22366471, 27156127]; ARNT [PMID 16675542, 22071320, 22235307, 22366471, 24299737]; ATP4A [PMID 22366471, 27156127]; BECN1 [PMID 21034808, 22366471]; BID [PMID 12574206, 16413991, 19095654, 22366471, 31278978]; BLOC1S1 [PMID 22366471, 29389661, 32088792]; BRCA1 [PMID 16417649, 16489025, 20631324, 22366471]; BRD8 [PMID 22366471, 29389661, 32088792]; BTRC [PMID 22366471, 26990689]; C2CD3 [PMID 22366471, 27156127]; CACNA1E [PMID 22366471, 23197648]; CACNB3 [PMID 22366471, 23197648]; CAD [PMID 16675542, 22366471]; CAPN1 [PMID 22366471, 24440569]; CARM1 [PMID 20360387, 22366471]; CASP3 [PMID 15615701, 19095654, 19347870, 21732360, 22366471, 24954032 and 2 more].
BMP15 changes the state of CASP9 [PMID 22366471, 33484789]; CATSPERE [PMID 22366471, 27156127]; CBX3 [PMID 22366471, 27156127]; CCDC158 [PMID 22366471, 27156127]; CCDC47 [PMID 22366471, 27156127]; CCL2 [PMID 10614622, 22366471]; CCN5 [PMID 22366471, 29389661]; CCND1 [PMID 9705214, 19838210, 22366471]; CCNE1 [PMID 22366471, 23624423]; CCNG2 [PMID 22366471, 22596188]; CD58 [PMID 22366471, 27156127]; CDC14A [PMID 22366471, 27156127]; CDK2 [PMID 9705214, 22366471]; CDK4 [PMID 9705214, 22366471]; CDKN1A [PMID 9705214, 20696891, 22366471, 23684557]; CEBPB [PMID 17395694, 22366471]; CHD9 [PMID 22366471, 29389661]; CHRNA3 [PMID 11711029, 22366471]; CHRNA4 [PMID 11517245, 22366471]; CHRNB2 [PMID 11517245, 22366471]; CHRNB4 [PMID 11711029, 22366471]; CNOT1 [PMID 22366471, 29389661]; COG3 [PMID 22366471, 27156127]; COMT [PMID 22366471, 30684530]; CREBBP [PMID 16417649, 17872375, 19620290, 19698761, 22366471, 24771768 and 5 more].
BMP15 changes the state of CTNNB1 [PMID 22366471, 26990689, 27156127]; CTSD [PMID 2278856, 7498097, 7909315, 8384872, 8385571, 17157789 and 3 more]; CXCL12 [PMID 20549624, 22366471]; CXCL8 [PMID 16517565, 19401270, 22366471]; CYC1 [PMID 22366471, 27156127]; CYP1A1 [PMID 15026081, 15837795, 15964790, 16675542, 22235307, 22366471 and 1 more]; CYP1B1 [PMID 19563207, 22071320, 22366471, 24299737]; CYP2A6 [PMID 17646279, 22366471]; CYP2C9 [PMID 21768169, 22366471]; CYP3A4 [PMID 9047321, 22366471]; DEK [PMID 22366471, 23071688]; DHRS9 [PMID 20404318, 22366471]; DHX30 [PMID 22366471, 29389661]; DNAJA3 [PMID 22366471, 27156127]; DNAJB11 [PMID 22366471, 27156127]; DNMT1 [PMID 20631324, 22366471, 32986415]; DNMT3B [PMID 22366471, 30684530]; DYSF [PMID 22366471, 27156127]; E2F1 [PMID 22366471, 28880708]; EDN1 [PMID 21795739, 22366471]; EFHD2 [PMID 22366471, 27156127]; EFR3A [PMID 22366471, 27156127]; EGFR [PMID 22366471, 31468104]; EIF2S1 [PMID 22366471, 27156127]; ENAH [PMID 22366471, 27156127].
BMP15 changes the state of EP300 [PMID 16489025, 22366471, 23665804, 24771768, 25088689, 25725483 and 4 more]; ESR1 [PMID 8858116, 9048584, 9168004, 9391166, 9439733, 9460653 and 201 more]; ESR2 [PMID 8650195, 9492041, 10619402, 10964929, 11014220, 11258963 and 60 more]; ESRRG [PMID 22366471, 22935422]; EZH2 [PMID 22366471, 25088689]; FAS [PMID 19139166, 22366471]; FHL2 [PMID 15666801, 22366471]; FLNC [PMID 22366471, 27156127]; FLT1 [PMID 19828145, 22366471]; FOS [PMID 17157789, 22366471]; FOXM1 [PMID 20208560, 22366471]; FOXO1 [PMID 21768169, 22366471]; G6PC1 [PMID 21768169, 22366471]; GH1 [PMID 15772906, 22366471]; GIPC1 [PMID 22366471, 27156127]; GLUD1 [PMID 22366471, 27156127]; GNA12 [PMID 22366471, 27156127]; GNAQ [PMID 22366471, 23665804, 27156127, 29389661, 32088792]; GNB3 [PMID 22366471, 27156127]; GNRH1 [PMID 10566683, 22366471]; GPC4 [PMID 22366471, 27156127]; GPER1 [PMID 17088055, 21300668, 22366471, 25616260, 28858478, 29790728]; GPS2 [PMID 19858209, 22366471]; GREB1 [PMID 20068169, 20846786, 22366471, 23019147, 23583297, 24299737 and 2 more]; GSK3B [PMID 22366471, 26990689].
BMP15 changes the state of GSN [PMID 22366471, 29389661]; H1-3 [PMID 22366471, 27156127]; H19 [PMID 17962382, 22366471]; HDAC1 [PMID 16489025, 22366471, 30684530]; HELZ2 [PMID 22366471, 29389661, 32088792]; HNF4A [PMID 21768169, 22366471]; HOXA10 [PMID 15236964, 15890768, 22366471]; HOXB9 [PMID 22366471, 27182052]; HOXC6 [PMID 22366471, 25725483]; HR [PMID 22366471, 29389661]; HSD11B1 [PMID 22366471, 25526675]; HSD17B10 [PMID 22366471, 27156127]; HSD17B2 [PMID 21972996, 22366471]; HSDL2 [PMID 22366471, 25526675]; HSF2 [PMID 17395694, 22366471]; HSPA7 [PMID 22366471, 27156127]; HSPB1 [PMID 11174852, 19698761, 22366471]; HSPB8 [PMID 22071320, 22366471, 31614463]; HSPH1 [PMID 22366471, 31614463]; HTR1A [PMID 21990073, 22366471]; IDH3A [PMID 22366471, 27156127]; IGF1 [PMID 15809018, 17872375, 19920132, 22366471]; IGF1R [PMID 16024245, 19815064, 22366471, 23094148]; IGF2 [PMID 16037384, 22366471]; IGFBP1 [PMID 20085912, 22366471].
BMP15 changes the state of IGFBP2 [PMID 15809018, 22366471]; IGFBP3 [PMID 15809018, 22366471]; IL11 [PMID 20074812, 22366471]; IL12A [PMID 20130130, 22366471]; IL12B [PMID 20130130, 22366471]; IL1B [PMID 16934544, 22366471]; IL1RN [PMID 16934544, 22366471]; IL6 [PMID 12538720, 15528032, 15983630, 17266178, 17532054, 19401270 and 4 more]; ILK [PMID 22366471, 29389661, 32088792]; INF2 [PMID 22366471, 27156127]; INHBA [PMID 17636213, 22366471]; IRS1 [PMID 19435893, 22366471]; ITGB3BP [PMID 22366471, 29389661]; JMJD1C [PMID 22366471, 29389661]; JPT2 [PMID 22366471, 27156127]; JUN [PMID 17088408, 17395694, 22366471]; JUND [PMID 22366471, 23019147]; KARS1 [PMID 22366471, 27156127]; KAT2B [PMID 22366471, 24771768]; KAT5 [PMID 22366471, 29389661, 32088792]; KHDRBS2 [PMID 22366471, 27156127]; KLK3 [PMID 15950459, 22366471]; KLRC1 [PMID 17962382, 22366471]; KLRC3 [PMID 17395694, 22366471]; KMT2B [PMID 22366471, 29389661].
BMP15 changes the state of KMT2C [PMID 22366471, 25088689, 25725483, 27182052]; KMT2D [PMID 22366471, 25088689, 32088792]; KRT19 [PMID 20160136, 22366471]; KRT28 [PMID 22366471, 27156127]; KRT33B [PMID 22366471, 27156127]; L1CAM-AS1 [PMID 22366471, 27156127]; LCN2 [PMID 19698761, 22366471]; LCOR [PMID 22366471, 23665804, 29389661, 32088792]; LHB [PMID 909588, 3299987, 16614383, 17629525, 22366471]; LHX4 [PMID 22366471, 31614463]; LLGL2 [PMID 17962382, 22366471]; LMNB2 [PMID 22366471, 27156127]; LRRFIP1 [PMID 22366471, 27156127]; MAGOH [PMID 22366471, 27156127]; MAP4K3 [PMID 22366471, 23019147]; MBD2 [PMID 20631324, 22366471, 30684530]; MED1 [PMID 15650019, 22366471, 29389661, 32088792]; MED25 [PMID 22366471, 27273787]; MEN1 [PMID 22366471, 29389661]; MGMT [PMID 22366471, 29389661]; MIR34B [PMID 22113133, 22366471]; MMP1 [PMID 17157789, 22366471]; MMP2 [PMID 22366471, 36142876]; MMP3 [PMID 16009159, 22366471]; MMP7 [PMID 16009159, 22366471].
BMP15 changes the state of MMP9 [PMID 20951759, 22366471]; MT-ATP6 [PMID 21034808, 22366471]; MTA1 [PMID 22366471, 29389661]; MYC [PMID 17157789, 19698761, 22366471, 23071688]; MYH10 [PMID 16901965, 22366471]; N4BP3 [PMID 22366471, 27156127]; NCOA1 [PMID 10964929, 15236964, 15650019, 16489025, 16819505, 17135255 and 12 more]; NCOA2 [PMID 10964929, 15084758, 17395694, 17872375, 19838210, 20404318 and 7 more]; NCOA3 [PMID 17157789, 17395694, 17872375, 17910454, 18997820, 19620290 and 10 more]; NCOA6 [PMID 22366471, 23665804, 29389661, 32088792]; NCOR1 [PMID 17157789, 17872375, 19698761, 19858209, 20696891, 22366471 and 3 more]; NCOR2 [PMID 19698761, 22366471]; NDUFS3 [PMID 22366471, 27156127]; NELFB [PMID 22366471, 23665804, 29389661, 32088792]; NEMF [PMID 22366471, 27156127]; NFKB1 [PMID 10614622, 22366471]; NFKBIB [PMID 22366471, 29389661, 32088792]; NKD1 [PMID 17962382, 22366471]; NMNAT1 [PMID 22366471, 24771768]; NOTCH1 [PMID 19838210, 22366471]; NR0B1 [PMID 22366471, 29389661, 32088792]; NR0B2 [PMID 22366471, 29389661, 32088792]; NR1I2 [PMID 15650019, 16054614, 21291553, 22223399, 22366471]; NR1I3 [PMID 21768169, 22366471]; NR3C1 [PMID 22366471, 23183181].
BMP15 changes the state of NRBF2 [PMID 22366471, 29389661]; NRIP1 [PMID 22071320, 22366471, 23383871, 23665804, 29389661, 32088792]; NSD1 [PMID 22366471, 29389661, 32088792]; NTPCR [PMID 22366471, 27156127]; P2RX4 [PMID 22366471, 27156127]; PABPN1 [PMID 22366471, 27156127]; PAK6 [PMID 22366471, 29389661, 32088792]; PAPSS1 [PMID 22366471, 27156127]; PARP1 [PMID 21732360, 21990073, 22366471]; PCK1 [PMID 21768169, 22366471]; PDGFA [PMID 15866426, 22366471]; PDGFB [PMID 15866426, 22366471]; PDK3 [PMID 22366471, 27156127]; PELP1 [PMID 22366471, 23665804, 29389661, 32088792]; PGAM4 [PMID 22366471, 27156127]; PGR [PMID 7414049, 8812239, 22366471, 25752796]; PHB2 [PMID 18997820, 22366471]; PIAS1 [PMID 15666801, 22366471]; PLAT [PMID 3119194, 22366471]; PLEKHG3 [PMID 22366471, 27156127]; PNRC1 [PMID 22366471, 29389661, 32088792]; PNRC2 [PMID 22366471, 23665804]; POLR2A [PMID 22366471, 25725483, 27182052]; POU5F1 [PMID 22132214, 22366471, 27551335]; PPARA [PMID 22366471, 29134746].
BMP15 changes the state of PPARGC1A [PMID 22366471, 29389661, 32088792]; PPARGC1B [PMID 22366471, 29389661]; PPRC1 [PMID 22366471, 23665804, 29389661, 32088792]; PRAME [PMID 22366471, 23665804, 29389661, 32088792]; PRKCE [PMID 22366471, 31614463]; PRL [PMID 3141044, 9112368, 10652244, 12030773, 15811834, 15950373 and 12 more]; PROX1 [PMID 22366471, 29389661, 32088792]; PSME3 [PMID 22366471, 27156127]; PTGS2 [PMID 17872375, 22366471]; PTHLH [PMID 9790998, 22366471]; PTK2 [PMID 9860891, 11335189, 11583108, 11875334, 12387416, 12402979 and 51 more]; PUF60 [PMID 22366471, 27156127]; RABEP1 [PMID 22366471, 27156127]; RB1 [PMID 22366471, 28880708]; RBBP7 [PMID 22366471, 27156127]; RBL2 [PMID 22366471, 29389661]; RCOR1 [PMID 22366471, 24771768]; RELA [PMID 10614622, 22366471, 24771768]; RFFL [PMID 22366471, 27156127]; RORA [PMID 21359227, 22366471]; SCAND1 [PMID 22366471, 32088792]; SEMG1 [PMID 22366471, 27156127]; SERPINB9 [PMID 14617632, 22366471]; SF1 [PMID 22366471, 27156127]; SHBG [PMID 15081833, 15556074, 22366471, 25349334].
BMP15 changes the state of SHC1 [PMID 16024245, 22366471, 23094148]; SIN3A [PMID 19620290, 22366471]; SIRT1 [PMID 22366471, 24771768]; SIRT2 [PMID 22366471, 24771768]; SLC25A1 [PMID 22366471, 27156127]; SLC30A9 [PMID 22366471, 23665804, 29389661]; SMC4 [PMID 22366471, 27156127]; SMPDL3B [PMID 22366471, 27156127]; SMYD1 [PMID 22366471, 27156127]; SNRPF [PMID 22366471, 27156127]; SOCS3 [PMID 16055089, 22366471]; SORBS1 [PMID 22366471, 27156127]; SP1 [PMID 16675542, 17088408, 22366471, 23733894]; SPAG1 [PMID 22366471, 27156127]; SPATA13 [PMID 17962382, 22366471]; SPTB [PMID 22366471, 27156127]; SRA1 [PMID 22366471, 34499926]; SRC [PMID 22366471, 31468104]; SRPRB [PMID 22366471, 27156127]; STUB1 [PMID 16037132, 22366471]; SULT1E1 [PMID 22366471, 23959441]; TFF1 [PMID 8168101, 14617632, 16972788, 17157789, 17872378, 19698761 and 10 more]; TFF2 [PMID 20696891, 22366471]; TGFB1 [PMID 16403803, 22366471]; TGFB1I1 [PMID 22366471, 29389661].
BMP15 changes the state of THEM6 [PMID 22366471, 27156127]; THRAP3 [PMID 22366471, 27156127]; TMEM121B [PMID 17962382, 20404318, 22366471]; TMEM205 [PMID 22366471, 27156127]; TNF [PMID 15866426, 22366471, 32328699]; TOMM70 [PMID 22366471, 27156127]; TP53 [PMID 22113133, 22366471]; TRAF6 [PMID 22366471, 29625166]; TRERF1 [PMID 22366471, 29389661]; TRIM2 [PMID 22366471, 27156127]; TRIM24 [PMID 22366471, 32088792]; TRIP4 [PMID 22366471, 32088792]; TRRAP [PMID 22366471, 23665804, 32088792]; TSC22D3 [PMID 22366471, 23183181]; TSFM [PMID 22366471, 27156127]; TSKU [PMID 22071320, 22366471]; TTF1 [PMID 19698761, 22366471]; TUBB2A [PMID 22366471, 27156127]; TXNRD1 [PMID 22366471, 23665804, 29389661, 32088792]; UBE2I [PMID 15666801, 22366471]; UBE3A [PMID 22366471, 23665804, 29389661]; VDR [PMID 17088408, 22366471]; VEGFA [PMID 17289903, 18252963, 19828145, 22366471, 30851587]; VIM [PMID 22366471, 27156127]; WIPI1 [PMID 22366471, 29389661, 32088792].
BMP15 changes the state of WWC1 [PMID 22366471, 31614463]; XBP1 [PMID 20068169, 22366471, 25721606]; ZNHIT3 [PMID 22366471, 29389661, 32088792].
BMP15 controls production of 17beta-estradiol [PMID 22366471].
BMP15 has its expression controlled by PPARA [PMID 19710929].
BMP15 is affected by CGP 52608 [PMID 28238834]; Resveratrol [PMID 23557933]; benzo[a]pyrene [PMID 27901495]; methylmercury compound [PMID 22129749]; pirinixic acid [PMID 19710929].
BMP15 is in a complex with RORA.